MNXR167362: reaction in the MetaNetX namespace

Reaction: acetyl-CoA + 1-octadecanoyl-sn-glycero-3-phosphocholine = 1-octadecanoyl-2-acetyl-sn-glycero-3-phosphocholine + CoA
Mass and charge balanced.
Compounds:
- acetyl-CoA (MNXM1104266; chebi:57288), C23H34N7O17P3S, charge -4, SMILES CC(=O)SCCNC(=O)CCNC(=O)[C@H](O)C(C)(C)COP(=O)([O-])OP(=O)([O-])OC[C@H]1O[C@@H](N2C=NC3=C2N=CN=C3N)[C@H](O)[C@@H]1OP(=O)([O-])[O-]
- 1-octadecanoyl-sn-glycero-3-phosphocholine (MNXM734086; chebi:73858), C26H54NO7P, charge 0, SMILES CCCCCCCCCCCCCCCCCC(=O)OC[C@@H](O)COP(=O)([O-])OCC[N+](C)(C)C
- 1-octadecanoyl-2-acetyl-sn-glycero-3-phosphocholine (MNXM69587; chebi:75220), C28H56NO8P, charge 0, SMILES CCCCCCCCCCCCCCCCCC(=O)OC[C@H](COP(=O)([O-])OCC[N+](C)(C)C)OC(C)=O
- CoA (MNXM727276; chebi:57287), C21H32N7O16P3S, charge -4, SMILES CC(C)(COP(=O)([O-])OP(=O)([O-])OC[C@H]1O[C@@H](N2C=NC3=C2N=CN=C3N)[C@H](O)[C@@H]1OP(=O)([O-])[O-])[C@@H](O)C(=O)NCCC(=O)NCCS

The same reaction in each source database:
- Rhea 37707: 1-octadecanoyl-sn-glycero-3-phosphocholine + acetyl-CoA = 1-octadecanoyl-2-acetyl-sn-glycero-3-phosphocholine + CoA
